Pathway: dopamine biosynthesis
Organism: Anguilla anguilla (European freshwater eel) (Muraena anguilla)

Class: Catecholamine biosynthesis

Sub-pathway: dopamine from L-tyrosine
Step 1 of 2: Tyrosine 3-monooxygenase, gene th, UniProt O42091, EC 1.14.16.2
  (6R)-L-erythro-5,6,7,8-tetrahydrobiopterin + L-tyrosine + O2 = (4aS,6R)-4a-hydroxy-L-erythro-5,6,7,8-tetrahydrobiopterin + L-dopa [RHEA:18201]
  Cofactors: Fe(2+)
  Regulation: Phosphorylation leads to an increase in the catalytic activity.
  Location: Cytoplasm, perinuclear region. Cell projection, axon
